Type: chemical
Organism: Homo sapiens

Targets:
- [this chemical] down-regulates PARP1 by chemical inhibition. Other
- [this chemical] down-regulates PARP2 by chemical inhibition. Other

Regulator: A-966492
Identifier: CID:16666333